ircinin-1
Homo sapiens, Comparative Toxicogenomics Database, MeSH C506002

Ircinin-1 results in decreased expression of protein:
- BCL2, BCL2L1, BIRC2, CCND1, CCND3, CDK4, CDK6, PCNA (PMID 16163705)

Ircinin-1 results in decreased expression of mRNA:
- BCL2, BCL2L1, BIRC2, CCND1, CCND3, CDK4, CDK6 (PMID 16163705)

Ircinin-1 results in increased expression of protein:
- BAD, BAX, CDKN1A, CDKN1B, FAS, FASLG (PMID 16163705)

Ircinin-1 results in increased expression of mRNA:
- BAX, CDKN1A, CDKN1B, FAS, FASLG (PMID 16163705)

Ircinin-1 results in increased cleavage of protein:
- PARP1, PLCG1 (PMID 16163705)

Ircinin-1 affects the localization of protein:
- CYCS (PMID 16163705)

Ircinin-1 results in increased phosphorylation of protein:
- RB1 (PMID 16163705)

Interactions in context:
- ircinin-1 results in increased cleavage of and results in increased activity of CASP3 protein (PMID 16163705)
- ircinin-1 results in increased cleavage of and results in increased activity of CASP9 protein (PMID 16163705)
